TC 9.A: Recognized transporters of unknown biochemical mechanism

Transporters of unknown biochemical mechanism. Transport protein families of unknown classification are grouped in this subclass and will be classified elsewhere when the transport mode and/or energy coupling mechanism are characterized. These families include at least one member for which a transport function has been established, but either the mode of transport or the energy coupling mechanism is not known.
9.A.46 The Clarin (CLRN) Family
9.A.55 The TMEM205 (TMEM205) Family
9.A.66 The Mistic (Mistic) Family

9.A.1  The Non ABC Multidrug Exporter (N-MDE) Family
9.A.2  The Putative Dissolved Inorganic Carbon Concentrating Transporter (DIC-CT) Family
9.A.3  The Sorting Nexin27 (SNX27)-Retromer Assembly Apparatus (RetromerAA) Family
9.A.4  The YggT or Fanciful K+ Uptake-B (FkuB; YggT) Family
9.A.5  The Putative Arginine Transporter (ArgW) Family
9.A.6  The ATP Exporter (ATP-E) Family
9.A.7  The Lactoloccin 972 Immunity Protein (Lactococcin IP) Family
9.A.8  The Ferrous Iron Uptake (FeoB) Family
9.A.9  The Low Affinity Fe2+ Transporter (FeT) Family
9.A.10  The Oligomeric Probable Pore-forming SpoIIA Toxin (SpoIIA) Family
9.A.11  The Dipicolinic Acid Transporter (DPA-T) Family
9.A.12  The Putative MlbJ/Q Lantibiotic NAI-107 Immunity Protein (MLIP) Family
9.A.13  The Colicin J Lysis (Cjl) Family
9.A.14  The G-protein-coupled receptor (GPCR) Family
9.A.15  The Autophagy-related Phagophore-formation Transporter (APT) Family
9.A.16  The Lysosomal Protein Import (LPI) Family
9.A.17  The Integral Membrane Peroxisomal Protein Importer-2 (PPI2) Family
9.A.18  The Peptide Uptake Permease (PUP) Family
9.A.19  The Lipid Intermediate Transporter (Arv1) Family
9.A.20  The Low Affinity Cation Transporter (LACatT) Family
9.A.21  The ComC DNA Uptake Competence (ComC) Family
9.A.22  The Putative Bacillus Transporter or Unknown Function (BTUF) Family
9.A.23  The Niacin/Nicotinamide Transporter (NNT) Family
9.A.24  The Mitochondrial Cholesterol/Porphyrin/5-aminolevulinic acid Uptake Translocator Protein (TSPO) Family
9.A.25  The Por Protein Secretin System (PorSS) Family
9.A.26  The Lipid-translocating Exporter (LTE) Family
9.A.27  The Non-Classical Protein Exporter (NCPE) Family
9.A.28  The Ethanolamine Facilitator (EAF) Family
9.A.29  The Lantibiotic Immunity Protein/Serine Connector (LIP/SIP) Family
9.A.30  The Putative Tmie Gentamiein Uptake Mechanosensitive Channel (Tmie) Family
9.A.31  The Putative SdpAB Peptide Antibiotic-like Killing Factor Exporter (SdpAB) Family
9.A.32  The SdpC (Peptide-Antibiotic Killer Factor) Immunity Protein, SdpI (SdpI) Family
9.A.33  The Pyocin R2 Phage P2 Tail Fiber Protein (Pyocin R2) Family
9.A.34  The Nuclear Pore Complex Biogenesis (NPC-B) Family
9.A.35  The Peptide Translocating Syndecan (Syndecan) Family
9.A.36  The Ca2+-dependent Phospholipid Scramblase (Scramblase) Family
9.A.37  The Nuclear Import Tax Protein (Tax) Family
9.A.38  The Bacteriocin Immunity Protein (BIP) Family
9.A.39  The Gram-positive Bacterial Hemoglobin Receptor (Isd) Family
9.A.40  The HlyC/CorC (HCC) Family
9.A.41  The Capsular Polysaccharide Exporter (CPS-E) Family
9.A.42  The Mycobacterial PPE41 Protein Secretion System (MPSS) Family
9.A.43  The Cadmium Tolerance Efflux Pump (CTEP) Family
9.A.44  The Archaeocin/Halocin H4 (HalH4) Family
9.A.45  The Archaeocin/Halocin C8 (HalC8) Family
9.A.46  The Clarin (CLRN) Family
9.A.47  The Tight Adherence (Pilus) Biogenesis Apparatus (TABA) Family
9.A.48  The Unconventional Protein Secretion (UPS) System Family
9.A.49  The Prenylated Rab Acceptor Protein 1 (PRA1) Family
9.A.50  The Nuclear t-RNA exporter (tRNA-E) Family
9.A.51  The Francisella Siderophore Transporter (FST) Family
9.A.52  The Microcin J25 (Microsin J25) Family
9.A.53  The Crenarchaeal System for Exchange of DNA (Ced) Family
9.A.54  The Lysosomal Cobalamin (B12) Transporter (L-B12T) Family
9.A.55  The TMEM205 (TMEM205) Family
9.A.56  The Outer Membrane Anion Porin, TsaT (TsaT) Family
9.A.57  The Extended-Synaptotagmin (E-Syt) Family
9.A.58  The Maintenance of Mitochondrial Morphology (MMM) Family
9.A.59  The Bacteriocin: Enterocin/Pediocin (BEP) Family
9.A.60  The Small Nuclear RNA Exporter (snRNA-E) Family
9.A.61  The Domain of Unknown Function 3339 (DUF3339) Family
9.A.62  The AAA-ATPase, Bcs1 (Bcs1) Family
9.A.63  The Retromer-dependent Vacuolar Protein Sorting (R-VPS) Family
9.A.64  The SRP-independent Targeting (SND) Family
9.A.65  The Membrane Protein Insertion Fusion Partner (MPI-FP) Family
9.A.66  The Mistic (Mistic) Family
9.A.67  The Toxoplasma Parasitophorous Vacuole Translocon of Exported Proteins (T-TEX) Family
9.A.69  The Intermembrane Phospholipid Translocase (IMPL-T) Family
9.A.70  The Aspartate Amino Transferase (AAT) Family
9.A.71  The Glycosylphosphatidylinositol-anchored Protein (GPI-AP) Family
9.A.72  The Putative Nucleoside Efflux Transporter (NET) Family
9.A.73  The Virus Matrix Protein (VMP) Family
9.A.74  The Small Oligomeric Nitrate/Nitrite Uptake Transporter (NrtS) Family
9.A.75  The MHC II Receptor (MHC2R) Family
9.A.76  The Omega3 Fatty Acid Desaturase 3/Putative Transporter (FAD3) Family
9.A.78  The Retinal Degeneration B Protein (RdgB) Family
9.A.79  The Autophagosomal Phospholipid Transmembrane Translocase (Atg9) Family
9.A.80  The Pecanex-like Protein 2 (PCNX2) Family
9.A.81  The TRAP transporter TatT protein component (TatT) family
9.A.82  The Viral Nuclear Egress Complex (V-NEC) Family
9.A.83  The FezAB Iron Transporter (FezAB) Family
9.A.99  rubbish